MICB: pathway-derived functional interactions
Reactome functional interaction network. Organism: Homo sapiens.

MICB is functionally linked, without direction, to [same complex, shared input] HCST, KLRK1.